Proposed model of tenofovir's contribution to chronic immune activation
Tenofovir, Interferon Pathways, and Mucosal Immunity: Implications for People Living With HIV. Florian Hladik, et al. Am J Reprod Immunol. 2026 May 11;95(NA). PMC13177280, F1

Proposed model of tenofovir's contribution to chronic immune activation. Step 1: Cellular uptake and metabolism. After oral administration, the diester prodrug tenofovir disoproxil fumarate (TDF) is absorbed through the gut mucosa and hydrolyzed by epithelial and plasma esterases to tenofovir (TFV). Circulating TFV is taken up by many cell types and phosphorylated to the active tenofovir diphosphate (TFV‐DP) by intracellular kinases. TFV‐DP terminates DNA synthesis during HIV reverse transcription because it lacks the 3’‐OH group required to form a phosphodiester bond with the next nucleotide. Monocytes/macrophages are the main producers of LPS‐induced IL‐10 [87, 102, 104], and we therefore postulate that tissue macrophages are key cell types mediating tenofovir's effects on innate immunity. Step 2A: AKT inhibition and IL‐10 suppression. When bacterial lipopolysaccharide (LPS), which is abundant in the gut lumen, binds to TLR4 on macrophages, the mammalian target of rapamycin (mTOR) pathway is activated. An early step in the mTOR pathway is the phosphorylation of the cytoplasmic serine/threonine kinase AKT, which, via intermediate steps (not shown), supports the downstream phosphorylation of the serine/threonine kinase GSK3β. GSK3β phosphorylation keeps it inactive in the cytoplasm, allowing nuclear IL‐10 transcription factors to bind and drive IL‐10 gene expression. This is depicted on the left side of panel 2A, with the cAMP response element‑binding protein (CREB) representing one of more than twenty known IL‐10 transcription factors [104, 105, 106]. The right side of the panel illustrates what occurs when TFV binds to AKT, blocking its phosphorylation and downstream mTOR signaling [87, 102]. As a result, GSK3β remains unphosphorylated and active, translocating to the nucleus and inhibiting IL‐10 transcription factor binding, thereby acting as a negative regulator of IL‐10 transcription. Of note, similar events may occur following stimulation with activators other than LPS, such as TNF‐α or live bacteria [86], but this has been less studied mechanistically. Step 2B: Retroelement RT inhibition, cDNA:RNA hybrid accumulation, and innate immune sensing. Step 2B has been demonstrated for the nucleoside analog lamivudine (3TC), but hypothetically should occur for tenofovir as well [103]. NRTIs act as chain terminators during reverse transcription (RT) of endogenous retroelements, including LINE‐1 retrotransposons and human endogenous retroviruses (HERVs) [107, 108, 109, 110]. In certain HERVs where RNase H polymerase activity is weak [111], DNA chain termination results in the cytoplasmic accumulation of truncated cDNA:RNA hybrids. These hybrids are recognized by pattern recognition receptors (cGAS, RIG‐I, DDX41), triggering activation of the interferon regulatory factor IRF3 [103, 112] and production of type I (IFN‐α, IFN‐β) and type III (IFN‐λ3; not shown) interferon [83, 102]. Step 3: IL‐10 suppression and interferon induction. Without tenofovir, IL‐10 suppresses LPS‐induced interferon expression by decreasing the chromatin accessibility of IRF1‐responsive genetic loci, which are essential for the transcription of type I IFN genes [113]. When IL‐10 is suppressed by tenofovir, the binding activity of IRF1 to enhancer regions of type I IFN genes is predicted to increase, enhancing IFN‐α/β production, which in turn stimulates ISG expression (Step 4). In macrophages, IRF1 has also been shown to enhance the expression of ISG genes directly, bypassing the need for upstream interferon production [114]. Step 4: Synergistic activation of the interferon system. Type I and III interferons, produced in parallel from Steps 2B and 3, bind to their receptors and broadly induce the expression of interferon‐stimulated genes

Candidate Homo sapiens genes, from OCR of the figure and alias matching: TLR4, CGAS, IRF3, IRF1, JAK1, TYK2, STAT2, STAT1
